Pyridoxine 5'-phosphate biosynthesis in Salmonella paratyphi A (strain ATCC 9150 / SARB42)

Class: Cofactor biosynthesis

Sub-pathway: pyridoxine 5'-phosphate from D-erythrose 4-phosphate
Step 1 of 5: D-erythrose-4-phosphate dehydrogenase, gene epd (SPA2941), UniProt Q5PJI5, EC 1.2.1.72
  D-erythrose 4-phosphate + NAD(+) + H2O = 4-phospho-D-erythronate + NADH + 2 H(+) [RHEA:12056]
  Location: Cytoplasm
  Evidence for the pathway: by sequence model
Step 2 of 5: Erythronate-4-phosphate dehydrogenase, gene pdxB (SPA0494), UniProt Q5PCV8, EC 1.1.1.290
  4-phospho-D-erythronate + NAD(+) = (R)-3-hydroxy-2-oxo-4-phosphooxybutanoate + NADH + H(+) [RHEA:18829]
  Location: Cytoplasm
  Function: Catalyzes the oxidation of erythronate-4-phosphate to 3-hydroxy-2-oxo-4-phosphonooxybutanoate.
  Evidence for the pathway: by sequence model
Step 5 of 5: Pyridoxine 5'-phosphate synthase, gene pdxJ (SPA0287), UniProt Q3V7K1, EC 2.6.99.2
  3-amino-2-oxopropyl phosphate + 1-deoxy-D-xylulose 5-phosphate = pyridoxine 5'-phosphate + phosphate + 2 H2O + H(+) [RHEA:15265]
  Location: Cytoplasm
  Function: Catalyzes the complicated ring closure reaction between the two acyclic compounds 1-deoxy-D-xylulose-5-phosphate (DXP) and 3-amino-2-oxopropyl phosphate (1-amino-acetone-3-phosphate or AAP) to form pyridoxine 5'-phosphate (PNP) and inorganic phosphate.
  Evidence for the pathway: by sequence model
